A KEGG ortholog group

[Pathways]
- Cytokine-cytokine receptor interaction (map04060)
- TGF-beta signaling pathway (map04350)
- Signaling pathways regulating pluripotency of stem cells (map04550)

[Functional classification]
- KEGG Orthology (KO) > Brite Hierarchies > Protein families: metabolism > Protein kinases
- Enzymes > 2. Transferases > 2.7  Transferring phosphorus-containing groups > 2.7.11  Protein-serine/threonine kinases > 2.7.11.30  receptor protein serine/threonine kinase
- Protein kinases > Receptor serine/threonine kinases (RSTK): TKL group > TGFBR1 family [OT]

The ortholog described above: activin receptor type-1C
KEGG ortholog K13568
Symbol: ACVR1C, ALK7
EC: 2.7.11.30

[Genes in model organisms]
- Homo sapiens (human): ACVR1C
- Mus musculus (house mouse): Acvr1c
- Rattus norvegicus (rat): Acvr1c
- Danio rerio (zebrafish): acvr1c

[Cross-references]
- GO: 0016361

[References]
- Bondestam J et al. cDNA cloning, expression studies and chromosome mapping of human type I serine/threonine kinase receptor ALK7 (ACVR1C). Cytogenet Cell Genet 95:157-62 (2001) doi:10.1159/000059339
